Relations of Homo sapiens CHST6 in Recon X, through Pathway Commons
The pairs below are inferred automatically from reactions and complexes. Any citations are for those, not for the pair itself.

CHST6 catalyses a step that follows the step catalysed by B3GNT2 [PMID 9405606, 9722682, 10330415, 10491328, 10747980, 10913333 and 8 more]; B3GNT3 [PMID 9405606, 9722682, 10330415, 10491328, 10747980, 10913333 and 8 more]; B3GNT4 [PMID 9405606, 9722682, 10330415, 10491328, 10747980, 10913333 and 8 more]; B3GNT7 [PMID 9405606, 9722682, 10330415, 10491328, 10747980, 10913333 and 8 more]; B3GNT8 [PMID 9405606, 9722682, 10330415, 10491328, 10747980, 10913333 and 8 more]; B3GNTL1 [PMID 9405606, 9722682, 10330415, 10491328, 10747980, 10913333 and 8 more]; B4GAT1 [PMID 9405606, 9722682, 10330415, 10491328, 10747980, 10913333 and 8 more]; SLC35B2 [PMID 8619989, 9722682, 10330415, 10491328, 10913333, 11017086 and 8 more].
CHST6 catalyses a step that precedes the step catalysed by B4GALT1 [PMID 1903938, 3094506, 3144273, 9405390, 9435216, 9722682 and 8 more]; B4GALT5 [PMID 1903938, 3094506, 3144273, 9405390, 9435216, 9722682 and 8 more].
CHST6 controls consumption of 3'-phosphonato-5'-adenylyl sulfate(4-) [PMID 9722682, 10330415, 10491328, 10913333, 11017086, 11042394 and 5 more].
CHST6 controls production of adenosine 3',5'-bismonophosphate(4-) [PMID 9722682, 10330415, 10491328, 10913333, 11042394, 11278593 and 3 more].